Pathway figure: Molecular mechanism of chronic stress affecting the occurrence and development of breast cancer and potential drug therapy
Paper: The molecular mechanism of chronic stress affecting the occurrence and development of breast cancer and potential drug therapy. Hui-min Liu, et al. Transl Oncol. 2022 Jan;15(1):101281. PMC8652015, F3

Caption: Amino acid neurotransmitters regulate the pathological mechanism of breast cancerA. GABAA and GABAC receptors are ionotropic channels, whereas GABAB receptors are metabotropic. ABAT is a key enzyme in GABA metabolism that catalyzes the degradation of GABA to produce succinic semialdehyde and l-glutamic acid, thereby contributing to reducing GABA levels. The downregulation of ABAT expression in basal cell-like breast cancer may be due to GABA-mediated activation of the Ca2+-NFAT1 axis. In addition, GABAB1e (GB1e) may significantly enhance the cloning and microsphere formation ability of MCF-7 cells through endoplasmic reticulum stress and further activates the MAPK/AKT/ERK signaling pathway to promote breast cancer cell proliferation, migration, and invasion. B. Neuronal nAChRs are categorized as heteropentamers and homopentamers. Their structures and pharmacological functions are different. When activated by an agonist, the influx of Na+ and Ca2+ and the efflux of K+ occurs, regulating the expressions of MAPK, PKC, VEGF, etc. These proteins are closely associated with the occurrence and development of breast cancer.
